MNXR184970: reaction in the MetaNetX namespace

Reaction: a (5Z,8Z,11Z,14Z,17Z)-eicosapentaenoyl-containing glycerolipid + H2O = (5Z,8Z,11Z,14Z,17Z)-eicosapentaenoate + RH
Not balanced or not checked.

The same reaction in each source database:
- ModelSEED rxn43108: H2O + CPD-17282 = H+ + Eicosapentaenoic acid + RH
